Organism: Pseudomonas syringae pv. tomato (strain ATCC BAA-871 / DC3000)

Sub-pathway: S-adenosyl-L-methionine from L-methionine
Step 1 of 1: S-adenosylmethionine synthase, gene metK (PSPTO_0383), UniProt Q88AK7, EC 2.5.1.6
  L-methionine + ATP + H2O = S-adenosyl-L-methionine + phosphate + diphosphate [RHEA:21080]
  Cofactors: Mg(2+), K(+)
  Location: Cytoplasm
  Function: Catalyzes the formation of S-adenosylmethionine (AdoMet) from methionine and ATP. The overall synthetic reaction is composed of two sequential steps, AdoMet formation and the subsequent tripolyphosphate hydrolysis which occurs prior to release of AdoMet from the enzyme.
  Evidence for the pathway: by sequence model

Pathway: S-adenosyl-L-methionine biosynthesis (amino-acid biosynthesis) in Pseudomonas syringae pv. tomato (strain ATCC BAA-871 / DC3000).
